WDR45: innate immunity interactions
Curated in InnateDB. Organism: Homo sapiens.

RHOB interacts with WDR45 (physical association). two hybrid, PMID 19637314